LPS lipid A biosynthesis in Koribacter versatilis (strain Ellin345)

Class: Bacterial outer membrane biogenesis

Member: Bifunctional protein GlmU, gene glmU (Acid345_1714), UniProt Q1IQY5, EC 2.7.7.23, 2.3.1.157
  alpha-D-glucosamine 1-phosphate + acetyl-CoA = N-acetyl-alpha-D-glucosamine 1-phosphate + CoA + H(+) [RHEA:13725]
  N-acetyl-alpha-D-glucosamine 1-phosphate + UTP + H(+) = UDP-N-acetyl-alpha-D-glucosamine + diphosphate [RHEA:13509]
  Cofactors: Mg(2+)
  Location: Cytoplasm
  Evidence for the pathway: by sequence model
Member: Lipid-A-disaccharide synthase, gene lpxB (Acid345_2535), UniProt Q1INL4, EC 2.4.1.182
  a lipid X + a UDP-2-N,3-O-bis[(3R)-3-hydroxyacyl]-alpha-D-glucosamine = a lipid A disaccharide + UDP + H(+) [RHEA:67828]
  Evidence for the pathway: by sequence model
Member: UDP-3-O-acylglucosamine N-acyltransferase 1, gene lpxD1 (Acid345_1935), UniProt Q1IQB4, EC 2.3.1.191
  a UDP-3-O-[(3R)-3-hydroxyacyl]-alpha-D-glucosamine + a (3R)-hydroxyacyl-[ACP] = a UDP-2-N,3-O-bis[(3R)-3-hydroxyacyl]-alpha-D-glucosamine + holo-[ACP] + H(+) [RHEA:53836]
  Function: Catalyzes the N-acylation of UDP-3-O-acylglucosamine using 3-hydroxyacyl-ACP as the acyl donor. Is involved in the biosynthesis of lipid A, a phosphorylated glycolipid that anchors the lipopolysaccharide to the outer membrane of the cell.
  Evidence for the pathway: by sequence model
Member: UDP-3-O-acylglucosamine N-acyltransferase 2, gene lpxD2 (Acid345_2345), UniProt Q1IP54, EC 2.3.1.191
  a UDP-3-O-[(3R)-3-hydroxyacyl]-alpha-D-glucosamine + a (3R)-hydroxyacyl-[ACP] = a UDP-2-N,3-O-bis[(3R)-3-hydroxyacyl]-alpha-D-glucosamine + holo-[ACP] + H(+) [RHEA:53836]
  Evidence for the pathway: by sequence model
